Pathway: propanoate degradation
Organism: Corynebacterium jeikeium (strain K411)

Class: Organic acid metabolism

Member: Aconitate hydratase A, gene acn (jk0969), UniProt Q4JVM4, EC 4.2.1.3, 4.2.1.99
  citrate = D-threo-isocitrate [RHEA:10336]
  (2S,3R)-3-hydroxybutane-1,2,3-tricarboxylate = 2-methyl-cis-aconitate + H2O [RHEA:17941]
  Cofactors: [4Fe-4S] cluster
  Function: Involved in the catabolism of short chain fatty acids (SCFA) via the tricarboxylic acid (TCA)(acetyl degradation route) and probably via the 2-methylcitrate cycle I (propionate degradation route). Catalyzes the reversible isomerization of citrate to isocitrate via cis-aconitate. Could catalyze the hydration of 2-methyl-cis-aconitate to yield (2R,3S)-2-methylisocitrate. The apo form of AcnA functions as a RNA-binding regulatory protein.
  Evidence for the pathway: by similarity
